A KEGG ortholog group

Pathways:
* Protein digestion and absorption (map04974)

Functional classification:
* KEGG Orthology (KO) > Brite Hierarchies > Protein families: metabolism > Peptidases and inhibitors
* Enzymes > 3. Hydrolases > 3.4  Acting on peptide bonds (peptidases) > 3.4.24  Metalloendopeptidases > 3.4.24.63  this ortholog
* Peptidases and inhibitors > Metallo peptidases > Family M12: astacin/adamalysin family

The ortholog described above: meprin B
KEGG ortholog K08606
Symbol: MEP1B
EC: 3.4.24.63

Genes in model organisms:
* Homo sapiens (human): MEP1B
* Mus musculus (house mouse): Mep1b
* Rattus norvegicus (rat): Mep1b
* Danio rerio (zebrafish): mep1ba, mep1bb

References:
* Bai JP. Distribution of brush-border membrane peptidases along the rat intestine. Pharm Res 11:897-900 (1994) PMID:7937532
* Bankus JM and Bond JS. Expression and distribution of meprin protease subunits in mouse intestine. Arch Biochem Biophys 331:87-94 (1996) PMID:8660687
